EC 5.1.1.3: glutamate racemase (BRENDA) (part 2 of 7)
Reaction: L-glutamate = D-glutamate

Cofactors:
- glutamate racemase (MurI) is a pyridoxal 5'-phosphate-independent racemase; Bacillus subtilis, Mycobacterium tuberculosis [Prosser 2016]
- no cofactor required; Bacillus subtilis [Whalen 2010]
- the enzyme is cofactor-independent; Fusobacterium varium [Ramezani 2011]
- pyridoxal 5'-phosphate; Burkholderia cenocepacia, Wolbachia pipientis, Thermotoga maritima [Israyilova 2016, Ferla 2017]
- pyridoxal 5'-phosphate (the glutamate racemase activity is dependent on the cofactor pyridoxal phosphate); Chlamydia trachomatis [Liechti 2018]

Metals and ions:
- no effects on activity by Mg2+, Fe2+, and Ni2+; Burkholderia cenocepacia [Israyilova 2016]

Activators (+):
- cofactor-independent enzyme; Levilactobacillus brevis, Limosilactobacillus fermentum, Bacillus subtilis [Yagasaki 1995, Gallo 1993a, Ashiuchi 1998]
- in contrast to Escherichia coli no activation by UDP-MurNAc-Ala, the product of the preceding enzyme in the peptidoglycan biosynthetic pathway; Staphylococcus aureus, Enterococcus faecalis, Enterococcus faecium, Helicobacter pylori [Lundqvist 2007]
- not stimulated by the addition of pyridoxal 5'-phosphate; Lactiplantibacillus plantarum [Adams 1972, Glaser 1970]
- pyridoxal phosphate-independent enzyme; Pediococcus pentosaceus [Soda 1991, Choi 1992]
- the pressure does not affect catalysis after substrate binding; Aquifex pyrophilus [Lee 2002]
- UDP-MurNAc-Ala (strong activation by UDP-MurNAc-Ala, the product of the preceding enzyme in the peptidoglycan biosynthetic pathway); Escherichia coli [Lundqvist 2007]
- UDP-N-acetylmuramyl-L-Ala (absolutely required); Escherichia coli [Doublet 1996, Doublet 1994]
- UDP-N-acetylmuramyl-L-Ala (activator); Escherichia coli [Ho 1995, Doublet 1993]

Inhibitors (-):
- although Tris-HCl isthe buffer most commonly employed when assaying glutamate racemases from various microbial sources, FnGR is slightly inhibited in this buffer, kcat values are reduced 14% and 25% in the L-D and D-L reaction directions at pH 8.0, respectively relative to the corresponding values observed using the phosphate assay buffer; Fusobacterium nucleatum subsp. nucleatum [Potrykus 2009]
- design of inhibitors of glutamate racemase as selective antibacterial agents, incorporation of imidazoles onto a core pyrazolopyrimidinedione scaffold to improve bioavailabilty, structure-activity relationships, MIC values with wild-type Helicobacter pylori strain 055 and mutant strain hefC-, overview. Substituents on the inhibitor scaffold are varied to optimize target potency, antibacterial activity, and in vivo pharmacokinetic stability; Helicobacter pylori [Basarab 2012]
- development of a class of Mycobacterium tuberculosis (Mtb) inhibitors by exploring the pharmaceutically underexploited enzyme targets which are majorly involved in cell wall biosynthesis of mycobacteria, compoud library screening using a thermal shift assay. Identification of two lead compounds, optimization and expansion result in twenty four compounds. Molecular docking and dynamic studies using the D-glutamate bound glutamate racemase structures of Mycobacterium tuberculosis (PDB ID 5HJ7) and Bacillus subtilis (PDB ID 1ZUW), simulations and modeling, overview. The compounds are also tested on their cytotoxicity and in a Myconacterium tuberculosis biofilm assay, activity profile of compounds in nutrient starved stress model, overview; Mycobacterium tuberculosis [Malapati 2018]
- in contrast to MurI of Helicobacter pylori no inhibition by D-glutamate; Enterococcus faecalis, Enterococcus faecium, Escherichia coli, Staphylococcus aureus [Lundqvist 2007]
- inhibitor screening, compounds designed to target other glutamate racemases have been screened but do not inhibit mycobacterial MurI, suggesting that a different drug design effort will be needed to develop inhibitors. A distinct type of MurI dimer arrangement is observed in both structures, and this arrangement becomes the third biological dimer geometry for MurI found; Mycobacterium tuberculosis, Mycolicibacterium smegmatis [Poen 2016]
- insensitive to carbonyl reagents such as hydroxylamine, phenylhydrazine, or NaBH4; Levilactobacillus brevis [Yagasaki 1995]
- library screening for inhibitory compounds, two Zn (II) and Mn (III) 1,3,5-triazapentadienate complexes are found to efficiently inhibit the glutamate racemase activity. The metal complexes affect the enzyme activity by binding to the enzyme-substrate complex and promoting the formation of an inhibited dimeric form of the enzyme. Evaluation of a series of compounds, including 1H-benzimidazole-2-sulfonic acid, dipicolinic acid, 4-hydroxybenzene-1,3-disulfonate, and (2R)-2-amino-4-benzylpentanedioic acid, which are already known inhibitors of different bacterial glutamate racemases, for inhibitory activity on the enzyme, inhibition mechanism of BcGR by metal complexes, overview; Burkholderia cenocepacia [Israyilova 2016]
- no inactivation by carbonyl reagents such as hydroxylamine and NaBH4; Pediococcus pentosaceus [Nakajima 1986]
- no inhibition by beta-fluoroalanine (BFA, racemic mixture) and O-acetyl-D-serine (OADS); Bacillus subtilis [Prosser 2016]
- no inhibition by beta-fluoroalanine (BFA, racemic mixture) and O-acetyl-D-serine (OADS). MtMurI adopts a unique oligomeric configuration and contains distinct active-site architectural differences from other MurI orthologues and that dimer interface mutations are required to introduce catalytic capability. Conventional MurI inhibitors are inactive against this recombinant form of mycobacterial MurI, the selective inhibitory activity of BCDA against MtMurI may arise from unique protein-ligand interactions unseen in orthologous MurIs. MsMurI results demonstrate these same structural features and yet BCDA does not appear to act via MurI in this bacterium; Mycobacterium tuberculosis [Prosser 2016]
- substrate-product analogue inhibitor synthesis and evaluation, overview; Enterococcus faecalis [Pal 2014]
- the pressure does not affect catalysis after substrate binding; Aquifex pyrophilus [Lee 2002]
- (2R)-2-amino-4-benzylpentanedioic acid; Burkholderia cenocepacia [Israyilova 2016]
- (2R,4R)-2-amino-4-(2-benzo[b]furyl)methyl pentanedioic acid (IC50: 0.1 mg/l, minimum inhibitor concentration: 0.24 mg/l); Streptococcus pneumoniae [de Dios 2002]
- (2R,4R)-2-amino-4-(2-benzo[b]thiazolyl)methyl pentanedioic acid (IC50: 0.38 mg/l, minimum inhibitor concentration: 0.24 mg/l); Streptococcus pneumoniae [de Dios 2002]
- (2R,4R)-2-amino-4-(2-benzo[b]thienyl)methyl pentanedioic acid (IC50: 0.036 mg/l, minimum inhibitor concentration: 0.24 mg/l); Streptococcus pneumoniae [de Dios 2002]
- (2R,4R)-2-amino-4-(2-indolyl)methyl pentanedioic acid (IC50: 9.8 mg/l, minimum inhibitor concentration: 62.5 mg/l); Streptococcus pneumoniae [de Dios 2002]
- (2R,4R)-2-amino-4-(2-thienyl)methyl pentanedioic acid (IC50: 0.1 mg/l, minimum inhibitor concentration: above 1.0 mg/l); Streptococcus pneumoniae [de Dios 2002]
- (2R,4R)-2-amino-4-[(3-chloro)-2-benzo[b]thienyl]methyl pentanedioic acid (IC50: 0.01 mg/l, minimum inhibitor concentration: 0.5 mg/l); Streptococcus pneumoniae [de Dios 2002]
- (2R,4S)-2-amino-4-(2-bromo)benzyl pentanedioic acid (IC50: 6.3 mg/l, minimum inhibitor concentration: 31.3 mg/l); Streptococcus pneumoniae [de Dios 2002]
- (2R,4S)-2-amino-4-(2-chloro)benzyl pentanedioic acid (IC50: 7.1 mg/l, minimum inhibitor concentration: 3.9 mg/l); Streptococcus pneumoniae [de Dios 2002]
- (2R,4S)-2-amino-4-(2-naphthyl)methyl pentanedioic acid (D-glutamate analog, good competitive inhibitor for RacE1; D-glutamate analog, only weak inhibitor of RacE2, but a potent competitive inhibitor for mutant V149A); Bacillus anthracis [May 2007]
- (2R,4S)-2-amino-4-(2-naphthyl)methyl pentanedioic acid (IC50: 0.1 mg/l, minimum inhibitor concentration: 0.25 mg/l); Streptococcus pneumoniae [de Dios 2002]
- (2R,4S)-2-amino-4-(3,4,5-trimethoxy)benzyl pentanedioic acid (IC50: 81 mg/l, minimum inhibitor concentration: above 250 mg/l); Streptococcus pneumoniae [de Dios 2002]
- (2R,4S)-2-amino-4-(3,5-dichloro)benzyl pentanedioic acid (IC50: 3.0 mg/l, minimum inhibitor concentration: 3.9 mg/l); Streptococcus pneumoniae [de Dios 2002]
- (2R,4S)-2-amino-4-(3-benzo[b]thienyl)methyl pentanedioic acid (IC50: 1.7 mg/l, minimum inhibitor concentration: 7.8 mg/l); Streptococcus pneumoniae [de Dios 2002]
- (2R,4S)-2-amino-4-(3-bromo)benzyl pentanedioic acid (IC50: 0.13 mg/l, minimum inhibitor concentration: 0.5 mg/l); Streptococcus pneumoniae [de Dios 2002]
- (2R,4S)-2-amino-4-(3-chloro)benzyl pentanedioic acid (IC50: 3.4 mg/l, minimum inhibitor concentration: 1.0 mg/l); Streptococcus pneumoniae [de Dios 2002]
- (2R,4S)-2-amino-4-(3-cyclohexyl)propyl pentanedioic acid (IC50: 0.6 mg/l, MIC: 2.0 mg/l); Streptococcus pneumoniae [de Dios 2002]
- (2R,4S)-2-amino-4-(3-methoxy)benzyl pentanedioic acid (IC50: 0.2 mg/l, minimum inhibitor concentration: 0.5 mg/l); Streptococcus pneumoniae [de Dios 2002]
- (2R,4S)-2-amino-4-(3-nitro)benzyl pentanedioic acid (IC50: 5.2 mg/l, minimum inhibitor concentration: 2.0 mg/l); Streptococcus pneumoniae [de Dios 2002]
- (2R,4S)-2-amino-4-(3-phenyl)benzyl pentanedioic acid (IC50: 0.7 mg/l, minimum inhibitor concentration: 0.5 mg/l); Streptococcus pneumoniae [de Dios 2002]
- (2R,4S)-2-amino-4-(3-phenyl)propargyl pentanedioic acid (IC50: 0.37 mg/l, minimum inhibitor concentration: 2.0 mg/l); Streptococcus pneumoniae [de Dios 2002]
- (2R,4S)-2-amino-4-(3-phenyl)propyl pentanedioic acid (IC50: 0.5 mg/l, minimum inhibitor concentration: 3.9 mg/l); Streptococcus pneumoniae [de Dios 2002]
- (2R,4S)-2-amino-4-(3-trifluoromethyl)benzyl pentanedioic acid (IC50: 0.8 mg/l, minimum inhibitor concentration: 0.5 mg/l); Streptococcus pneumoniae [de Dios 2002]
- (2R,4S)-2-amino-4-(4-chloro)benzyl pentanedioic acid (IC50: 0.3 mg/l, minimum inhibitor concentration: 0.5 mg/l); Streptococcus pneumoniae [de Dios 2002]
- (2R,4S)-2-amino-4-(4-methoxy)benzyl pentanedioic acid (IC50: 0.1 mg/l, minimum inhibitor concentration: 0.5 mg/l); Streptococcus pneumoniae [de Dios 2002]
- (2R,4S)-2-amino-4-(4-nitro)benzyl pentanedioic acid (IC50: 5.2 mg/l, minimum inhibitor concentration: 2.0 mg/l); Streptococcus pneumoniae [de Dios 2002]
- (2R,4S)-2-amino-4-(4-phenyl)benzyl pentanedioic acid (IC50: 0.078 mg/l, minimum inhibitor concentration: 1.0 mg/l); Streptococcus pneumoniae [de Dios 2002]
- (2R,4S)-2-amino-4-(4-tert-butyl)benzyl pentanedioic acid (IC50: 0.6 mg/l, minimum inhibitor concentration: 1.0 mg/l); Streptococcus pneumoniae [de Dios 2002]
- (2R,4S)-2-amino-4-(4-trifluoromethyl)benzyl pentanedioic acid (IC50: 0.8 mg/l, minimum inhibitor concentration: 7.8 mg/l); Streptococcus pneumoniae [de Dios 2002]
- (2R,4S)-2-amino-4-(5-phenyl-2E,4E-pentadienyl)pentanedioic acid (IC50: 9.1 mg/l, minimum inhibitor concentration: 3.9 mg/l); Streptococcus pneumoniae [de Dios 2002]
- (2R,4S)-2-amino-4-(prop-2-ynyl) pentanedioic acid (IC50: 5.5 mg/l, MIC: 31.3 mg/l); Streptococcus pneumoniae [de Dios 2002]
- (2R,4S)-2-amino-4-[3-(2-benzo[b]thienyl)]benzyl pentanedioic acid (IC50: 0.3 mg/l, minimum inhibitor concentration: 0.5 mg/l); Streptococcus pneumoniae [de Dios 2002]
- (2R,4S)-2-amino-4-[3-(2-furyl)]benzyl pentanedioic acid (IC50: 0.5 mg/l, minimum inhibitor concentration: 0.24 mg/l); Streptococcus pneumoniae [de Dios 2002]
- (2R,4S)-2-amino-4-[4-(2-benzo[b]thienyl)]benzyl pentanedioic acid (IC50: 0.65 mg/l, minimum inhibitor concentration: 3.9 mg/l); Streptococcus pneumoniae [de Dios 2002]
- (2R,4S)-2-amino-4-[4-(2-naphthyl)]benzyl pentanedioic acid (IC50: 0.42 mg/l, minimum inhibitor concentration: 7.8 mg/l); Streptococcus pneumoniae [de Dios 2002]
- (2R,4S)-2-amino-4-[4-(3-thienyl)]benzyl pentanedioic acid (IC50: 0.32 mg/l, minimum inhibitor concentration: 0.24 mg/l); Streptococcus pneumoniae [de Dios 2002]
- (2R,4S)-2-amino-4-[4-(n-benzenesulfonylamino)]benzyl pentanedioic acid (IC50: 10.2 mg/l, minimum inhibitor concentration: above 250 mg/l); Streptococcus pneumoniae [de Dios 2002]
- (2R,4S)-2-amino-4-[4-(N-phenylaminocarbonyl)amino]-benzyl pentanedioic acid (IC50: 0.49 mg/l, minimum inhibitor concentration: 15.6 mg/l); Streptococcus pneumoniae [de Dios 2002]
- (2R,4S,E)-2-amino-4-(3-phenylprop-2-enyl) pentanedioic acid (IC50: 0.1 mg/l, minimum inhibitor concentration: 0.4 mg/l); Streptococcus pneumoniae [de Dios 2002]
- (2R,4S,E)-2-amino-4-(3-phenylprop-2-enyl)pentanedioic acid (D-glutamate analog, good competitive inhibitor for RacE1; D-glutamate analog, only weak inhibitor of RacE2, but a potent competitive inhibitor for mutant V149A); Bacillus anthracis [May 2007]
- (2R,4S,E)-2-amino-4-[3-(2-naphthyl)prop-2-enyl]pentanedioic acid (IC50: 0.5 mg/l, minimum inhibitor concentration: 0.5 mg/l); Streptococcus pneumoniae [de Dios 2002]
- (2S,4R)-2-amino-4-benzyl pentanedioic acid (IC50: 0.3 mg/l, minimum inhibitor concentration: 0.5 mg/l); Streptococcus pneumoniae [de Dios 2002]
- (2S,4S)-2-amino-4-(1-naphthyl)methyl pentanedioic acid (IC50: 5.6 mg/l, minimum inhibitor concentration: 3.9 mg/l); Streptococcus pneumoniae [de Dios 2002]
- (4R,2S)-2-cinnamyl-4-amino-5-hydroxypentanoic acid (D-glutamate analog, good competitive inhibitor for RacE1; D-glutamate analog, only weak inhibitor of RacE2, but a potent competitive inhibitor for mutant V149A); Bacillus anthracis [May 2007]
- (R,S)-1-hydroxy-1-oxo-4-amino-4-carboxyphosphorinane; Enterococcus faecalis [Pal 2014]
- (R,S)-4-amino-4-carboxy-1,1-dioxotetrahydro-thiopyran; Enterococcus faecalis [Pal 2014]
- 1,1-dioxo-tetrahydrothiopyran-4-one; Enterococcus faecalis [Pal 2014]
- 1-(3-(5-methylbenzo[d]oxazol-2-yl)phenyl)-3-(4-nitrophenyl)thiourea; Mycobacterium tuberculosis [Malapati 2018]
- 1-(3-(5-methylbenzo[d]oxazol-2-yl)phenyl)-3-(p-tolyl)thiourea; Mycobacterium tuberculosis [Malapati 2018]
- 1-(3-(5-methylbenzo[d]oxazol-2-yl)phenyl)-3-phenylthiourea; Mycobacterium tuberculosis [Malapati 2018]
- 1-(3-(5-methylbenzo[d]oxazol-2-yl)phenyl)-3-phenylurea; Mycobacterium tuberculosis [Malapati 2018]
- 1-(3-(benzo[d]oxazol-2-yl)phenyl)-3-(4-chlorophenyl)thiourea; Mycobacterium tuberculosis [Malapati 2018]
- 1-(3-(benzo[d]oxazol-2-yl)phenyl)-3-(4-chlorophenyl)urea; Mycobacterium tuberculosis [Malapati 2018]
- 1-(3-(benzo[d]oxazol-2-yl)phenyl)-3-(4-fluorophenyl)thiourea; Mycobacterium tuberculosis [Malapati 2018]
- 1-(3-(benzo[d]oxazol-2-yl)phenyl)-3-(4-fluorophenyl)urea; Mycobacterium tuberculosis [Malapati 2018]
- 1-(3-(benzo[d]oxazol-2-yl)phenyl)-3-(4-methoxyphenyl)urea; Mycobacterium tuberculosis [Malapati 2018]
- 1-(3-(benzo[d]oxazol-2-yl)phenyl)-3-(4-nitrophenyl)thiourea; Mycobacterium tuberculosis [Malapati 2018]
- 1-(3-(benzo[d]oxazol-2-yl)phenyl)-3-(4-nitrophenyl)urea; Mycobacterium tuberculosis [Malapati 2018]
- 1-(3-(benzo[d]oxazol-2-yl)phenyl)-3-(p-tolyl)thiourea; Mycobacterium tuberculosis [Malapati 2018]
- 1-(3-(benzo[d]oxazol-2-yl)phenyl)-3-(p-tolyl)urea; Mycobacterium tuberculosis [Malapati 2018]
- 1-(3-(benzo[d]oxazol-2-yl)phenyl)-3-benzylthiourea; Mycobacterium tuberculosis [Malapati 2018]
- 1-(3-(benzo[d]oxazol-2-yl)phenyl)-3-benzylurea; Mycobacterium tuberculosis [Malapati 2018]
- 1-(3-(benzo[d]oxazol-2-yl)phenyl)-3-isopropylurea; Mycobacterium tuberculosis [Malapati 2018]
- 1-(3-(benzo[d]oxazol-2-yl)phenyl)-3-phenylthiourea; Mycobacterium tuberculosis [Malapati 2018]
- 1-(3-(benzo[d]oxazol-2-yl)phenyl)-3-phenylurea; Mycobacterium tuberculosis [Malapati 2018]
- 1-(4-chlorophenyl)-3-(3-(5-methylbenzo[d]oxazol-2-yl)phenyl)thiourea (Binding pose and the interaction pattern of the compound, non-competitive inhibition); Mycobacterium tuberculosis [Malapati 2018]
- 1-(4-chlorophenyl)-3-(3-(5-methylbenzo[d]oxazol-2-yl)phenyl)urea; Mycobacterium tuberculosis [Malapati 2018]
- 1-(4-fluorophenyl)-3-(3-(5-methylbenzo[d]oxazol-2-yl)phenyl)thiourea; Mycobacterium tuberculosis [Malapati 2018]
- 1-(4-fluorophenyl)-3-(3-(5-methylbenzo[d]oxazol-2-yl)phenyl)urea; Mycobacterium tuberculosis [Malapati 2018]
- 1-(4-methoxyphenyl)-3-(3-(5-methylbenzo[d]oxazol-2-yl)phenyl)urea; Mycobacterium tuberculosis [Malapati 2018]
- 1-benzyl-3-(3-(5-methylbenzo[d]oxazol-2-yl)phenyl)thiourea; Mycobacterium tuberculosis [Malapati 2018]
- 1-hydroxyphosphinan-4-one 1-oxide; Enterococcus faecalis [Pal 2014]
- 1H-benzimidazole-2-sulfonic acid; Burkholderia cenocepacia [Israyilova 2016]
- 2-(2-Carboxyethyl)aziridine-2-carboxylic acid (i.e. aziridino-glutamate, inactivates glutamate racemase by alkylating an active site Cys residue); Lactobacillus sp. [Tanner 1994]
- 2-(butylsulfanyl)-8-(4-fluorobenzyl)-4-(methylamino)-5,8-dihydropteridine-6,7-dione (comparison with effect on enzyme from Enterococcus faecalis); Staphylococcus aureus [Breault 2008]
- 2-(butylsulfanyl)-8-(4-fluorobenzyl)-4-(methylamino)-5,8-dihydropteridine-6,7-dione (comparison with effect on enzyme from Staphylococcus aureus); Enterococcus faecalis [Breault 2008]
- 2-(butylsulfanyl)-9-(2-methoxy-5-nitrobenzyl)-9H-purin-6-amine (analysis of mouse and human internal clearance); Helicobacter pylori [Basarab 2008]
- 2-(butylsulfanyl)-9-(2-methoxy-5-nitrobenzyl)-9H-purin-6-amine (comparison with effect on Enterococcus faecalis and Staphylococcus aureus); Enterococcus faecium [Geng 2008]
- 2-(butylsulfanyl)-9-(2-methoxy-5-nitrobenzyl)-9H-purin-6-amine (comparison with effect on Enterococcus faecium and Staphylococcus aureus); Enterococcus faecalis [Geng 2008]
- 2-(butylsulfanyl)-9-(3-chloro-2,6-difluorobenzyl)-9H-purin-6-amine (comparison with effect on Enterococcus faecalis and Staphylococcus aureus); Enterococcus faecium [Geng 2008]
- 2-(butylsulfanyl)-9-(3-chloro-2,6-difluorobenzyl)-9H-purin-6-amine (comparison with effect on Enterococcus faecium and Staphylococcus aureus); Enterococcus faecalis [Geng 2008]
- 2-(butylsulfanyl)-9-(4-nitrophenyl)-9H-purin-6-amine (comparison with effect on enzyme from Enterococcus faecalis); Staphylococcus aureus [Breault 2008]
- 2-(butylsulfanyl)-9-(4-nitrophenyl)-9H-purin-6-amine (comparison with effect on enzyme from Enterococcus faecalis and Staphylococcus aureus); Enterococcus faecium [Breault 2008]
- 2-(butylsulfanyl)-9-(4-nitrophenyl)-9H-purin-6-amine (comparison with effect on enzyme from Staphylococcus aureus); Enterococcus faecalis [Breault 2008]
- 2-[(5-chloro-1-methyl-1H-indol-3-yl)methyl]-7-(cyclopropylmethyl)-5-methyl-3-[1-methyl-4-(methylsulfonyl)-1H-pyrrol-2-yl]-2H-pyrazolo[3,4-d]pyrimidine-4,6(5H,7H)-dione (analysis of mouse and human internal clearance); Helicobacter pylori [Basarab 2008]
- 2-[(6-chloroquinolin-4-yl)methyl]-5,7-bis(cyclopropylmethyl)-3-(1-methyl-1H-imidazol-5-yl)-2H-pyrazolo[3,4-d]pyrimidine-4,6(5H,7H)-dione; Helicobacter pylori [Basarab 2012]
- 2-[(6-chloroquinolin-4-yl)methyl]-5-cyclopropyl-7-(cyclopropylmethyl)-3-(1-methyl-1H-imidazol-5-yl)-2H-pyrazolo[3,4-d]pyrimidine-4,6(5H,7H)-dione; Helicobacter pylori [Basarab 2012]
- 2-[(6-chloroquinolin-4-yl)methyl]-5-methyl-3-(1-methyl-1H-imidazol-5-yl)-7-(2-methylpropyl)-2H-pyrazolo[3,4-d]pyrimidine-4,6(5H,7H)-dione; Helicobacter pylori [Basarab 2012]
- 2-[(6-chloroquinolin-4-yl)methyl]-5-methyl-7-(2-methylpropyl)-3-(1-methyl-1H-pyrrol-2-yl)-2H-pyrazolo[3,4-d]pyrimidine-4,6(5H,7H)-dione; Helicobacter pylori [Basarab 2012]
- 2-[(6-chloroquinolin-4-yl)methyl]-7-(cyclopropylmethyl)-3-(1-methyl-1H-imidazol-5-yl)-5-(pent-4-yn-2-yl)-2H-pyrazolo[3,4-d]pyrimidine-4,6(5H,7H)-dione; Helicobacter pylori [Basarab 2012]
- 2-[(6-chloroquinolin-4-yl)methyl]-7-(cyclopropylmethyl)-3-(1-methyl-1H-imidazol-5-yl)-5-(prop-2-en-1-yl)-2H-pyrazolo[3,4-d]pyrimidine-4,6(5H,7H)-dione; Helicobacter pylori [Basarab 2012]
- 2-[(6-chloroquinolin-4-yl)methyl]-7-(cyclopropylmethyl)-3-(1-methyl-1H-imidazol-5-yl)-5-(prop-2-yn-1-yl)-2H-pyrazolo[3,4-d]pyrimidine-4,6(5H,7H)-dione; Helicobacter pylori [Basarab 2012]
- 2-[(6-chloroquinolin-4-yl)methyl]-7-(cyclopropylmethyl)-3-(1-methyl-1H-imidazol-5-yl)-5-(propan-2-yl)-2H-pyrazolo[3,4-d]pyrimidine-4,6(5H,7H)-dione; Helicobacter pylori [Basarab 2012]
- 2-[(6-chloroquinolin-4-yl)methyl]-7-(cyclopropylmethyl)-3-(1-methyl-1H-imidazol-5-yl)-5-[4-(morpholin-4-yl)but-2-yn-1-yl]-2H-pyrazolo[3,4-d]pyrimidine-4,6(5H,7H)-dione; Helicobacter pylori [Basarab 2012]
- 2-[(6-chloroquinolin-4-yl)methyl]-7-(cyclopropylmethyl)-5-(3-hydroxyprop-2-yn-1-yl)-3-(1-methyl-1H-imidazol-5-yl)-2H-pyrazolo[3,4-d]pyrimidine-4,6(5H,7H)-dione; Helicobacter pylori [Basarab 2012]
- 2-[(6-chloroquinolin-4-yl)methyl]-7-(cyclopropylmethyl)-5-ethyl-3-(1-methyl-1H-imidazol-5-yl)-2H-pyrazolo[3,4-d]pyrimidine-4,6(5H,7H)-dione; Helicobacter pylori [Basarab 2012]
- 2-[(6-chloroquinolin-4-yl)methyl]-7-(cyclopropylmethyl)-5-methyl-3-(1-methyl-1H-1,2,4-triazol-5-yl)-2H-pyrazolo[3,4-d]pyrimidine-4,6(5H,7H)-dione; Helicobacter pylori [Basarab 2012]
- 2-[(6-chloroquinolin-4-yl)methyl]-7-(cyclopropylmethyl)-5-methyl-3-(1-methyl-1H-imidazol-5-yl)-2H-pyrazolo[3,4-d]pyrimidine-4,6(5H,7H)-dione; Helicobacter pylori [Basarab 2012]
- 2-[(6-chloroquinolin-4-yl)methyl]-7-(cyclopropylmethyl)-5-methyl-3-(4-methyl-1H-imidazol-5-yl)-2H-pyrazolo[3,4-d]pyrimidine-4,6(5H,7H)-dione; Helicobacter pylori [Basarab 2012]
- 2-[(6-chloroquinolin-4-yl)methyl]-7-(cyclopropylmethyl)-5-methyl-3-(4-methyl-1H-pyrazol-3-yl)-2H-pyrazolo[3,4-d]pyrimidine-4,6(5H,7H)-dione; Helicobacter pylori [Basarab 2012]
- 2-[(6-chloroquinolin-4-yl)methyl]-7-(cyclopropylmethyl)-5-methyl-3-(4-methyl-4H-1,2,4-triazol-3-yl)-2H-pyrazolo[3,4-d]pyrimidine-4,6(5H,7H)-dione; Helicobacter pylori [Basarab 2012]
- 2-[(6-chloroquinolin-4-yl)methyl]-7-(cyclopropylmethyl)-5-methyl-3-[1-methyl-4-(methylsulfonyl)-1H-pyrrol-2-yl]-2H-pyrazolo[3,4-d]pyrimidine-4,6(5H,7H)-dione; Helicobacter pylori [Basarab 2012]
- 2-[(6-chloroquinolin-4-yl)methyl]-7-(cyclopropylmethyl)-5-methyl-3-[1-methyl-4-(methylsulfonyl)-1H-pyrrol-2-yl]-2H-pyrazolo[3,4-d]pyrimidine-4,6(5H,7H)-dione (analysis of mouse and human internal clearance); Helicobacter pylori [Basarab 2008]
- 2-[2-[(6-chloroquinolin-4-yl)methyl]-5,7-bis(cyclopropylmethyl)-4,6-dioxo-4,5,6,7-tetrahydro-2H-pyrazolo[3,4-d]pyrimidin-3-yl]-1-methyl-1H-imidazole-4-carbonitrile; Helicobacter pylori [Basarab 2012]
- 2-[2-[(6-chloroquinolin-4-yl)methyl]-5-cyclopropyl-7-(cyclopropylmethyl)-4,6-dioxo-4,5,6,7-tetrahydro-2H-pyrazolo[3,4-d]pyrimidin-3-yl]-1-methyl-1H-imidazole-4-carbonitrile; Helicobacter pylori [Basarab 2012]
- 2-[2-[(6-chloroquinolin-4-yl)methyl]-7-(cyclopropylmethyl)-4,6-dioxo-5-(prop-2-en-1-yl)-4,5,6,7-tetrahydro-2H-pyrazolo[3,4-d]pyrimidin-3-yl]-1-methyl-1H-imidazole-4-carbonitrile; Helicobacter pylori [Basarab 2012]
- 2-[2-[(6-chloroquinolin-4-yl)methyl]-7-(cyclopropylmethyl)-4,6-dioxo-5-(prop-2-yn-1-yl)-4,5,6,7-tetrahydro-2H-pyrazolo[3,4-d]pyrimidin-3-yl]-1-methyl-1H-imidazole-4-carbonitrile; Helicobacter pylori [Basarab 2012]
- 2-[2-[(6-chloroquinolin-4-yl)methyl]-7-(cyclopropylmethyl)-5-ethyl-4,6-dioxo-4,5,6,7-tetrahydro-2H-pyrazolo[3,4-d]pyrimidin-3-yl]-1-methyl-1H-imidazole-4-carbonitrile; Helicobacter pylori [Basarab 2012]
- 2-[2-[(6-chloroquinolin-4-yl)methyl]-7-(cyclopropylmethyl)-5-methyl-4,6-dioxo-4,5,6,7-tetrahydro-2H-pyrazolo[3,4-d]pyrimidin-3-yl]-1-methyl-1H-imidazole-4-carbonitrile; Helicobacter pylori [Basarab 2012]
- 2-amino-4-phosphonobutanoic acid; Enterococcus faecalis [Pal 2014]
- 2-butoxy-9-(3-chloro-2,6-difluorobenzyl)-N-(pyridin-3-ylmethyl)-9H-purin-6-amine; Helicobacter pylori [Basarab 2008]
- 2-butoxy-9-(3-chloro-2,6-difluorobenzyl)-N-(pyridin-3-ylmethyl)-9H-purin-6-amine (comparison with effect on Enterococcus faecalis and Staphylococcus aureus); Enterococcus faecium [Geng 2008]
- 2-butoxy-9-(3-chloro-2,6-difluorobenzyl)-N-(pyridin-3-ylmethyl)-9H-purin-6-amine (comparison with effect on Enterococcus faecium and Staphylococcus aureus); Enterococcus faecalis [Geng 2008]
- 2-hydroxy-3,4,5-trioxocyclopent-1-en-1-olate; Bacillus subtilis [Whalen 2010]
- 2-nitro-5-thiocyanatobenzoate (0.2 mM); Bacillus subtilis [Ashiuchi 1998]
- 2-Nitro-5-thiocyanobenzoate; Pediococcus pentosaceus [Nakajima 1986]
- 2-Nitro-5-thiocyanobenzoate (complete inactivation at 0.1 mM); Pediococcus pentosaceus [Nakajima 1988]
- 3-(2-amino-4-methyl-1,3-thiazol-5-yl)-2-[(6-chloroquinolin-4-yl)methyl]-7-(cyclopropylmethyl)-5-methyl-2H-pyrazolo[3,4-d]pyrimidine-4,6(5H,7H)-dione; Helicobacter pylori [Basarab 2012]
- 3-(2-amino-5-methyl-1,3-thiazol-4-yl)-2-[(6-chloroquinolin-4-yl)methyl]-7-(cyclopropylmethyl)-5-methyl-2H-pyrazolo[3,4-d]pyrimidine-4,6(5H,7H)-dione; Helicobacter pylori [Basarab 2012]
- 3-(3-chlorothiophen-2-yl)-5-(furan-2-yl)-N-methyl-3H-pyrido[2,3-e][1,4]diazepin-2-amine (uncompetitive, inhibitor with improved solubility and reduced plasma protein binding, binds at the enzyme dimer interface); Helicobacter pylori [Geng 2009]
- 3-(4-acetyl-1-methyl-1H-pyrrol-2-yl)-2-[(6-chloroquinolin-4-yl)methyl]-7-(cyclopropylmethyl)-5-methyl-2H-pyrazolo[3,4-d]pyrimidine-4,6(5H,7H)-dione; Helicobacter pylori [Basarab 2012]
- 3-(5-methylbenzo[d]oxazol-2-yl)aniline; Mycobacterium tuberculosis [Malapati 2018]
- 3-(benzo[d]oxazol-2-yl)aniline; Mycobacterium tuberculosis [Malapati 2018]
- 3-hydroxypropyl FAD; Limosilactobacillus fermentum [Diven 1969]
- 3-sulfobenzoic acid (structural analogue of dipicolinate dianion); Bacillus subtilis [Spies 2009]
- 4-[2-[(6-chloroquinolin-4-yl)methyl]-7-(cyclopropylmethyl)-5-methyl-4,6-dioxo-4,5,6,7-tetrahydro-2H-pyrazolo[3,4-d]pyrimidin-3-yl]-5-methylfuran-2-carbonitrile; Helicobacter pylori [Basarab 2012]
- 4-amino-2-(butylsulfanyl)-8-(2,6-difluorobenzyl)-5,8-dihydropteridine-6,7-dione (comparison with effect on enzyme from Enterococcus faecalis); Staphylococcus aureus [Breault 2008]
- 4-amino-2-(butylsulfanyl)-8-(2,6-difluorobenzyl)-5,8-dihydropteridine-6,7-dione (comparison with effect on enzyme from Staphylococcus aureus); Enterococcus faecalis [Breault 2008]
- 4-amino-2-(butylsulfanyl)-8-(3,4-dichlorobenzyl)-5,8-dihydropteridine-6,7-dione (comparison with effect on enzyme from Enterococcus faecalis); Staphylococcus aureus [Breault 2008]
- 4-amino-2-(butylsulfanyl)-8-(3,4-dichlorobenzyl)-5,8-dihydropteridine-6,7-dione (comparison with effect on enzyme from Staphylococcus aureus); Enterococcus faecalis [Breault 2008]
- 4-amino-2-(butylsulfanyl)-8-(4-fluorobenzyl)-5,8-dihydropteridine-6,7-dione (comparison with effect on enzyme from Enterococcus faecalis); Staphylococcus aureus [Breault 2008]
- 4-amino-2-(butylsulfanyl)-8-(4-fluorobenzyl)-5,8-dihydropteridine-6,7-dione (comparison with effect on enzyme from Staphylococcus aureus); Enterococcus faecalis [Breault 2008]
- 4-amino-8-benzyl-2-(benzylsulfanyl)-5,8-dihydropteridine-6,7-dione (comparison with effect on enzyme from Enterococcus faecalis); Staphylococcus aureus [Breault 2008]
- 4-amino-8-benzyl-2-(benzylsulfanyl)-5,8-dihydropteridine-6,7-dione (comparison with effect on enzyme from Staphylococcus aureus); Enterococcus faecalis [Breault 2008]
- 4-amino-8-benzyl-2-(butylsulfanyl)-5,8-dihydropteridine-6,7-dione (comparison with effect on enzyme from Enterococcus faecalis); Staphylococcus aureus [Breault 2008]
- 4-amino-8-benzyl-2-(butylsulfanyl)-5,8-dihydropteridine-6,7-dione (comparison with effect on enzyme from Staphylococcus aureus); Enterococcus faecalis [Breault 2008]
- 4-amino-8-benzyl-2-(cyclopentylsulfanyl)-5,8-dihydropteridine-6,7-dione (comparison with effect on enzyme from Enterococcus faecalis); Staphylococcus aureus [Breault 2008]
- 4-amino-8-benzyl-2-(cyclopentylsulfanyl)-5,8-dihydropteridine-6,7-dione (comparison with effect on enzyme from Staphylococcus aureus); Enterococcus faecalis [Breault 2008]
- 4-chlorobenzene-1,2,3-triol (noncompetitive inhibition); Bacillus subtilis [Whalen 2010]
- 4-hydroxybenzene-1,3-disulfonate; Burkholderia cenocepacia [Israyilova 2016]
- 4-Hydroxypropyl FAD; Limosilactobacillus fermentum [Diven 1969]
- 5,5'-dithiobis(2-nitrobenzoate); Pediococcus pentosaceus, Limosilactobacillus fermentum [Nakajima 1986, Gallo 1993a]
- 5-(but-2-yn-1-yl)-2-[(6-chloroquinolin-4-yl)methyl]-7-(cyclopropylmethyl)-3-(1-methyl-1H-imidazol-5-yl)-2H-pyrazolo[3,4-d]pyrimidine-4,6(5H,7H)-dione; Helicobacter pylori [Basarab 2012]
- 5-(furan-2-yl)-N-methyl-3-(thiophen-2-yl)-3H-pyrido[2,3-e][1,4]diazepin-2-amine (uncompetitive, inhibitor with improved solubility and reduced plasma protein binding, binds at the enzyme dimer interface); Helicobacter pylori [Geng 2009]
- 5-[2-[(6-chloro-1,2-dihydroquinolin-4-yl)methyl]-7-(cyclopropylmethyl)-5-methyl-4,6-dioxo-4,5,6,7-tetrahydro-2H-pyrazolo[3,4-d]pyrimidin-3-yl]-1-methyl-1H-pyrrole-3-carbonitrile (pyrazolopyrimidinedione inhibits growth of Helicobacter pylori specifically, inhibition of enzyme results in inhibition of peptidoglycan biosynthesis, minimum inhibitory concentration in wild-type strains SS1 and ARHp80 is 1 and 0.5 microg/ml); Helicobacter pylori [De Jonge 2009]
- 5-[2-[(6-chloroquinolin-4-yl)methyl]-5,7-bis(cyclopropylmethyl)-4,6-dioxo-4,5,6,7-tetrahydro-2H-pyrazolo[3,4-d]pyrimidin-3-yl]-1-methyl-1H-pyrrole-3-carbonitrile; Helicobacter pylori [Basarab 2012]
- 5-[2-[(6-chloroquinolin-4-yl)methyl]-5-(cyanomethyl)-7-(cyclopropylmethyl)-4,6-dioxo-4,5,6,7-tetrahydro-2H-pyrazolo[3,4-d]pyrimidin-3-yl]-1-methyl-1H-pyrrole-3-carbonitrile; Helicobacter pylori [Basarab 2012]
- 5-[2-[(6-chloroquinolin-4-yl)methyl]-5-cyclopropyl-7-(cyclopropylmethyl)-4,6-dioxo-4,5,6,7-tetrahydro-2H-pyrazolo[3,4-d]pyrimidin-3-yl]-1-methyl-1H-pyrrole-3-carbonitrile; Helicobacter pylori [Basarab 2012]
- 5-[2-[(6-chloroquinolin-4-yl)methyl]-5-methyl-7-(2-methylpropyl)-4,6-dioxo-4,5,6,7-tetrahydro-2H-pyrazolo[3,4-d]pyrimidin-3-yl]-1-methyl-1H-pyrrole-3-carbonitrile; Helicobacter pylori [Basarab 2012]

References:
[Adams 1972] Adams, E. Amino acid racemases and epimerases (1972), The Enzymes, 3rd Ed. (Boyer, P. D. , ed. ), 6, 479-507.
[Soda 1991] Soda, K. PLP-dependent and independent amino acid racemase (1991), Enzymes Depend. Pyridoxal Phosphate Other Carbonyl Comp. Cofactors (Proc. Int. Symp. Vitam. B6 Carbonyl Catal. , Meeting Date 1990, Fukui T. , ed. ) Pergamon, Oxford, 8, 29-34.
[Diven 1969] Diven, W.F. Studies on amino acid racemase. II. Purification and properties of the glutamate racemase from Lactobacillus fermenti (1969), Biochim. Biophys. Acta, 191, 702-706.
[Glaser 1970] Glaser, L. Glutamic acid racemase (Lactobacillus plantarum) (1970), Methods Enzymol., 17A, 873-877.
[Nakajima 1986] Nakajima, N.; Tanizawa, K.; Tanaka, H.; Soda, K. Cloning and expression in Escherichia coli of the glutamate racemase gene from Pediococcus pentosaceus (1986), Agric. Biol. Chem., 50, 2823-2830.
[Doublet 1996] Doublet, P.; van Heijenoort, J.; Mengin-Lecreulx, D. Regulation of the glutamate racemase of Escherichia coli investigated by site-directed mutagenesis (1996), Microb. Drug Resist., 2, 43-49.
[Yagasaki 1995] Yagasaki, M.; Iwata, K.; Ishino, S.; Azuma, M.; Ozaki, A. Cloning, purification, and properties of a cofactor-independent glutamate racemase from Lactobacillus brevis ATCC 8287 (1995), Biosci. Biotechnol. Biochem., 59, 610-614.
[Gallo 1993a] Gallo, K.A.; Knowles, J.R. Purification, cloning, and cofactor independence of glutamate racemase from Lactobacillus (1993), Biochemistry, 32, 3981-3990.
[Tanner 1994] Tanner, M.E.; Miao, S. The synthesis and stability of aziridino-glutamate, an irreversible inhibitor of glutamate racemase (1994), Tetrahedron Lett., 35, 4073-4076.
[Choi 1992] Choi, S.Y.; Esaki, N.; Yoshimura, T.; Soda, K. Reaction mechanism of glutamate racemase, a pyridoxal phosphate-independent amino acid racemase (1992), J. Biochem., 112, 139-142.
[Ashiuchi 1998] Ashiuchi, M.; Tani, K.; Soda, K.; Misono, H. Properties of glutamate racemase from Bacillus subtilis IFO 3336 producing poly-gamma-glutamate (1998), J. Biochem., 123, 1156-1163.
[Ho 1995] Ho, H.T.; Falk, P.J.; Ervin, K.M.; Krishnan, B.S.; Discotto, L.F.; Dougherty, T.L.; Pucci, M.J. UDP-N-acetylmuramyl-L-alanine functions as an activator in the regulation of the Escherichia coli glutamate racemase activity (1995), Biochemistry, 34, 2464-2470.
[Doublet 1994] Doublet, P.; van Heijenoort, J.; Mengin-Lecreulx, D. The glutamate racemase activity from Escherichia coli is regulated by peptidoglycan precursor UDP-N-acetylmuramoyl-L-alanine (1994), Biochemistry, 33, 5285-5290.
[Doublet 1993] Doublet, P.; van Heijenoort, J.; Bohin, J.P.; Mengin-Lecreulx, D. The murI gene of Escherichia coli is an essential gene that encodes a glutamate racemase activity (1993), J. Bacteriol., 175, 2970-2979.
[Nakajima 1988] Nakajima, N.; Tanizawa, K.; Tanaka, H.; Soda, K. Distribution of glutamate racemase in lactic acid bacteria and further characterization of the enzyme from Pediococcus pentosaceus (1988), Agric. Biol. Chem., 52, 3099-3104.
[de Dios 2002] de Dios, A.; Prieto, L.; Martin, J.A.; Rubio, A.; Ezquerra, J.; Tebbe, M.; Lopez de Uralde, B.; Martin, J.; Sanchez, A.; LeTourneau, D.L.; McGee, J.E.; Boylan, C.; Parr, T.R., Jr.; Smith, M.C. 4-Substituted D-glutamic acid analogues: the first potent inhibitors of glutamate racemase (MurI) enzyme with antibacterial activity (2002), J. Med. Chem., 45, 4559-4570.
[Lee 2002] Lee, K.S.; Chi, Y.M.; Yu, Y.G. Effect of pressure on catalytic properties of glutamate racemase from Aquifex pyrophilus, an extremophilic bacteria (2002), J. Microbiol. Biotechnol., 12, 149-152.
[May 2007] May, M.; Mehboob, S.; Mulhearn, D.C.; Wang, Z.; Yu, H.; Thatcher, G.R.; Santarsiero, B.D.; Johnson, M.E.; Mesecar, A.D. Structural and functional analysis of two glutamate racemase isozymes from Bacillus anthracis and implications for inhibitor design (2007), J. Mol. Biol., 371, 1219-1237.
[Lundqvist 2007] Lundqvist, T.; Fisher, S.L.; Kern, G.; Folmer, R.H.; Xue, Y.; Newton, D.T.; Keating, T.A.; Alm, R.A.; de Jonge, B.L. Exploitation of structural and regulatory diversity in glutamate racemases (2007), Nature, 447, 817-822.
[Geng 2008] Geng, B.; Breault, G.; Comita-Prevoir, J.; Petrichko, R.; Eyermann, C.; Lundqvist, T.; Doig, P.; Gorseth, E.; Noonan, B. Exploring 9-benzyl purines as inhibitors of glutamate racemase (MurI) in Gram-positive bacteria (2008), Bioorg. Med. Chem. Lett., 18, 4368-4372.
[Basarab 2008] Basarab, G.S.; Hill, P.J.; Rastagar, A.; Webborn, P.J. Design of Helicobacter pylori glutamate racemase inhibitors as selective antibacterial agents: a novel pro-drug approach to increase exposure (2008), Bioorg. Med. Chem. Lett., 18, 4716-4722.
[Breault 2008] Breault, G.A.; Comita-Prevoir, J.; Eyermann, C.J.; Geng, B.; Petrichko, R.; Doig, P.; Gorseth, E.; Noonan, B. Exploring 8-benzyl pteridine-6,7-diones as inhibitors of glutamate racemase (MurI) in gram-positive bacteria (2008), Bioorg. Med. Chem. Lett., 18, 6100-6103.
[Geng 2009] Geng, B.; Basarab, G.; Comita-Prevoir, J.; Gowravaram, M.; Hill, P.; Kiely, A.; Loch, J.; Macpherson, L.; Morningstar, M.; Mullen, G.; Osimboni, E.; Satz, A.; Eyermann, C.; Lundqvist, T. Potent and selective inhibitors of Helicobacter pylori glutamate racemase (MurI): Pyridodiazepine amines (2009), Bioorg. Med. Chem. Lett., 19, 930-936.
[De Jonge 2009] De Jonge, B.; Kutschke, A.; Uria-Nickelsen, M.; Kamp, H.; Mills, S. Pyrazolopyrimidinediones are selective agents for Helicobacter pylori that suppress growth through inhibition of glutamate racemase (MurI) (2009), Antimicrob. Agents Chemother., 53, 3331-3336.
[Potrykus 2009] Potrykus, J.; Flemming, J.; Bearne, S. Kinetic characterization and quaternary structure of glutamate racemase from the periodontal anaerobe Fusobacterium nucleatum (2009), Arch. Biochem. Biophys., 491, 16-24.
[Spies 2009] Spies, M.; Reese, J.; Dodd, D.; Pankow, K.; Blanke, S.; Baudry, J. Determinants of catalytic power and ligand binding in glutamate racemase (2009), J. Am. Chem. Soc., 131, 5274-5284.
[Whalen 2010] Whalen, K.L.; Pankow, K.L.; Blanke, S.R.; Spies, M.A. Exploiting enzyme plasticity in virtual screening: high efficiency inhibitors of glutamate racemase (2010), ACS Med. Chem. Lett., 1, 9-13.
[Ramezani 2011] Ramezani, M.; Resmer, K.L.; White, R.L. Glutamate racemization and catabolism in Fusobacterium varium (2011), FEBS J., 278, 2540-2551.
[Basarab 2012] Basarab, G.S.; Hill, P.; Eyermann, C.J.; Gowravaram, M.; Kaeck, H.; Osimoni, E. Design of inhibitors of Helicobacter pylori glutamate racemase as selective antibacterial agents: incorporation of imidazoles onto a core pyrazolopyrimidinedione scaffold to improve bioavailabilty (2012), Bioorg. Med. Chem. Lett., 22, 5600-5607.
[Pal 2014] Pal, M.; Bearne, S.L. Inhibition of glutamate racemase by substrate-product analogues (2014), Bioorg. Med. Chem. Lett., 24, 1432-1436.
[Prosser 2016] Prosser, G.A.; Rodenburg, A.; Khoury, H.; de Chiara, C.; Howell, S.; Snijders, A.P.; de Carvalho, L.P. Glutamate racemase is the primary target of beta-chloro-D-alanine in Mycobacterium tuberculosis (2016), Antimicrob. Agents Chemother., 60, 6091-6099 .
[Poen 2016] Poen, S.; Nakatani, Y.; Opel-Reading, H.K.; Lasse, M.; Dobson, R.C.; Krause, K.L. Exploring the structure of glutamate racemase from Mycobacterium tuberculosis as a template for anti-mycobacterial drug discovery (2016), Biochem. J., 473, 1267-1280 .
[Malapati 2018] Malapati, P.; Krishna, V.S.; Nallangi, R.; Srilakshmi, R.R.; Sriram, D. Identification and development of benzoxazole derivatives as novel bacterial glutamate racemase inhibitors (2018), Eur. J. Med. Chem., 145, 23-34 .
[Liechti 2018] Liechti, G.; Singh, R.; Rossi, P.; Gray, M.; Adams, N.; Maurelli, A. Chlamydia trachomatis dapF encodes a bifunctional enzyme capable of both D-glutamate racemase and diaminopimelate epimerase activities (2018), mBio, 9, pii: e00204-18 .
[Israyilova 2016] Israyilova, A.; Buroni, S.; Forneris, F.; Scoffone, V.C.; Shixaliyev, N.Q.; Riccardi, G.; Chiarelli, L.R. Biochemical characterization of glutamate racemase - a new candidate drug target against Burkholderia cenocepacia infections (2016), PLoS ONE, 11, e0167350 .
[Ferla 2017] Ferla, M.P.; Brewster, J.L.; Hall, K.R.; Evans, G.B.; Patrick, W.M. Primordial-like enzymes from bacteria with reduced genomes (2017), Mol. Microbiol., 105, 508-524 .